Reaction: H2O + Benzyloxycarbonyl-Ala-Ala-Ala-p-nitroanilide <-> 4-Nitroaniline + Benzyloxycarbonyl-Ala-Ala-Ala (SABIO-RK)

Bacillus subtilis: subtilisin (EC 3.4.21.62).
  - H2O + Benzyloxycarbonyl-Ala-Ala-Ala-p-nitroanilide => Benzyloxycarbonyl-Ala-Ala-Ala + 4-Nitroaniline; rate law Michaelis-Menten; pH 8.5, 25 °C; kcat/Km(Benzyloxycarbonyl-Ala-Ala-Ala-p-nitroanilide) 3.82e+04 M^-1 s^-1, kcat 2.65 s^-1, Km(Benzyloxycarbonyl-Ala-Ala-Ala-p-nitroanilide) 6.93e-05 M